Complex: Ribonucleoside-diphosphate reductase variant 2
Organism: Saccharomyces cerevisiae S288C
Complex Portal accession: CPX-1103
Also called: Ribonucleotide-diphosphate reductase; ribonucleotide reductase; RNR; Ribonucleoside 5'-diphosphate reductase; 2'-deoxyribonucleoside-diphosphate:oxidized-thioredoxin 2'-oxidoreductase; Ribonucleoside diphosphate reductase; Ribonucleotide diphosphate reductase
Assembly: Heterotetramer

Catalyzes the reduction of ribonucleotides to the corresponding deoxyribonucleotides, an essential step in the de novo synthesis of monomeric precursors for DNA replication and repair. The catalytically active form of the enzyme (CPX-1102) is an alpha2beta2 tetramer. The heterodimeric alpha subunits, called R1, house the active site, composed of redox-active disulfides, and binding sites for allosteric effectors, ribonucleoside diphosphates. The beta subunit, called R2, contains a di-iron cluster that in its reduced state reacts with dioxygen to form a stable tyrosyl radical (Y*) and a di-iron(III) cluster. This essential Y* is proposed to generate a thiyl radical, located on a cysteine residue in the R1 active site, that initiates ribonucleotide reduction. The enzyme is allosterically controlled by relative levels of dNTPs. In damaged cells or cells arrested for DNA synthesis, the small subunits (RNR2-RNR4) associate with a heterodimer of RNR1 and the damage-inducible RNR3.

Gene Ontology: deoxyribonucleotide biosynthetic process (GO:0009263); cytoplasm (GO:0005737); ribonucleoside-diphosphate reductase activity, thioredoxin disulfide as acceptor (GO:0004748); ATP binding (GO:0005524); ribonucleoside-diphosphate reductase complex (GO:0005971)

Components:
1. iron cation (CHEBI:24875), 2 copies
2. RNR2 (Ribonucleoside-diphosphate reductase small chain 1, UniProt P09938), 1 copy
3. RNR1 (Ribonucleoside-diphosphate reductase large chain 1, UniProt P21524), 1 copy
4. RNR3 (Ribonucleoside-diphosphate reductase large chain 2, UniProt P21672), 1 copy
5. RNR4 (Ribonucleoside-diphosphate reductase small chain 2, UniProt P49723), 1 copy

EC: 1.17.4.1
PDB structures: 1JK0, 1ZZD
Evidence: biological system reconstruction evidence based on paralogy evidence used in manual assertion (ECO:0005546)
References: PMID 16537480, PMID 16537479